Automatic matches of the figure's words to Homo sapiens gene names (unchecked): PTEN, GSK3B, CDH1

Caption: PTEN acts as an upstream regulator of the PI3K/Akt/GSK-3β signaling network to evoke the cascades of EMT. Slug regulates E-cadherin expression in a PTEN independent way.
Paper: Fractionated Ionizing Radiation Promotes Epithelial-Mesenchymal Transition in Human Esophageal Cancer Cells through PTEN Deficiency-Mediated Akt Activation. Enhui He, et al. PLoS One. 2015;10(5):e0126149. PMC4441389, F5
Pathway figure: Fractionated Ionizing Radiation Promotes Epithelial-Mesenchymal Transition in Human Esophageal Cancer Cells through PTEN Deficiency-Mediated Akt Activation
